(2-hydroxyphenyl)acetate (Homo sapiens): relations recorded in HumanCyc
These relations were computed from reaction records, so a cited paper may support only one of the underlying steps.

(2-hydroxyphenyl)acetate is produced from keto-phenylpyruvate.